Possible Homo sapiens genes, matched automatically to the figure's text: GAPDH, ENO1, ALDOA, G6PD, PDK1, LIN28B, LIN28A, LINC01554, HOTAIR, MALAT1, LINC-ROR, IGF1R, MYC, MTOR, SNORD126, PTEN
Possible Mus musculus genes, matched automatically to the figure's text: Mir129-1, Mir1291, Gapdh, Eno1, Aldoa, Pdk1, Lin28b, Lin28a, Hotair, Malat1, Myc, Mtor, Pten

Caption: ncRNAs regulate glucose metabolism in HCC. Regulation of glucose metabolism by ncRNAs in HCC cells (Tables and ). ncRNAs enhance aerobic glycolysis in HCC cells by regulating key enzymes and/or signaling pathways such as PI3K/AKT/mTOR, HIF and MYC. The major metabolites are shown in green, the main metabolic enzymes are shown in red and the main metabolic pathways are indicated in yellow. 1,3‐BPG, 1,3‐bisphosphoglyceric acid; ALDOA, aldolase; DHAP, dihydroxyacetone phosphate; F‐1,6‐P, fructose‐1,6‐bisphosphate; F‐6‐P, fructose‐6‐phosphate; G‐3‐P, glyceraldehyde 3‐phosphate; G‐6‐P, glucose‐6‐phosphate; G6PD, glucose‐6‐phosphate dehydrogenase; GAPDH, glyceraldehyde phosphate dehydrogenase; GLUT, glucose transporter; HK2, hexokinase 2; IGF‐1R, insulin‐like growth factor receptor‐1; LDHA, lactate dehydrogenase A; PDH, pyruvate dehydrogenase; PDK1, pyruvate dehydrogenase kinase 1; PEP, phosphoenolpyruvate; PFK, phosphofructokinase; PKM1/M2, pyruvate kinase isozymes M1/M2; PPP, pentose phosphate pathway [Color figure can be viewed at wileyonlinelibrary.com]
Paper: The role and mechanism of noncoding RNAs in regulation of metabolic reprogramming in hepatocellular carcinoma. Wenwei Liao, et al. Int J Cancer. 2022 Aug 1;151(3):337-347. PMC9325518, F1
Pathway figure: Role and mechanism of noncoding RNAs in regulation of metabolic reprogramming in hepatocellular carcinoma
